Organism: Clostridium kluyveri (strain NBRC 12016)

Sub-pathway: biotin from 7,8-diaminononanoate
Step 1 of 2: ATP-dependent dethiobiotin synthetase BioD, gene bioD (CKR_0850), UniProt B9E076, EC 6.3.3.3
  (7R,8S)-7,8-diammoniononanoate + CO2 + ATP = (4R,5S)-dethiobiotin + ADP + phosphate + 3 H(+) [RHEA:15805]
  Cofactors: Mg(2+)
  Location: Cytoplasm
  Evidence for the pathway: by sequence model
Step 2 of 2: Biotin synthase, gene bioB (CKR_1576), UniProt B9E2A2, EC 2.8.1.6
  (4R,5S)-dethiobiotin + (sulfur carrier)-SH + 2 reduced [2Fe-2S]-[ferredoxin] + 2 S-adenosyl-L-methionine = (sulfur carrier)-H + biotin + 2 5'-deoxyadenosine + 2 L-methionine + 2 oxidized [2Fe-2S]-[ferredoxin] [RHEA:22060]
  Cofactors: [4Fe-4S] cluster, [2Fe-2S] cluster
  Evidence for the pathway: by sequence model

Pathway: biotin biosynthesis (cofactor biosynthesis) in Clostridium kluyveri (strain NBRC 12016).
